Relations of Homo sapiens DKK1 in Comparative Toxicogenomics Database, through Pathway Commons
Pathway Commons computed the links between genes from records about chemicals. Many just mean that two genes share a chemical or a treatment in the cited papers.

DKK1 changes the state of CTNNB1 [PMID 26420483]; GSK3B [PMID 26420483].
DKK1 controls expression of ACTA2 [PMID 29163160]; BGLAP [PMID 26478571, 30738844]; CDH1 [PMID 29163160]; COL1A1 [PMID 29163160]; CTNNB1 [PMID 26478571, 29163160]; FN1 [PMID 29163160]; LEF1 [PMID 29163160]; RUNX2 [PMID 26478571, 26482937]; SPP1 [PMID 26478571].
DKK1 has its expression controlled by CGB3 [PMID 19955106]; CGB5 [PMID 19955106]; CGB8 [PMID 19955106]; NAT10 [PMID 35877022]; NOG [PMID 27188386]; NR3C1 [PMID 22048647]; PPARG [PMID 16197558].
DKK1 is affected by (-)-epigallocatechin 3-gallate [PMID 22079256]; 1,4-benzoquinone [PMID 22960397]; 1-nitropyrene [PMID 19041380]; 17beta-estradiol [PMID 17404688, 20106945, 20660070, 21632981]; 17beta-hydroxy-5alpha-androstan-3-one [PMID 20701628]; 2,2',4,4'-Tetrabromodiphenyl ether [PMID 19095052]; 2,3,7,8-tetrachlorodibenzodioxine [PMID 19770486, 20106945, 21632981, 26159488, 26238291, 29704546 and 3 more]; 2,3-dimethoxynaphthalene-1,4-dione [PMID 17547211]; 2-palmitoylglycerol [PMID 37199045]; 3,3',4,4',5-pentachlorobiphenyl [PMID 35618242]; 4-(N-nitrosomethylamino)-1-(3-pyridyl)butan-1-one [PMID 28321046]; 5-aza-2'-deoxycytidine [PMID 17785578, 18283316, 19387464]; 5-fluorouracil [PMID 15352031]; 8-Br-cAMP [PMID 22079614]; Arsenic Trioxide [PMID 17547211]; CGP 52608 [PMID 28238834]; CH-223191 [PMID 29704546]; Dasatinib [PMID 20579391]; Delta(9)-tetrahydrocannabinol [PMID 26504004, 29691375]; Didecyldimethylammonium [PMID 32763356]; Glyphosate [PMID 28780397, 31295307, 35485992]; L-ascorbic acid [PMID 19197388]; L-ascorbic acid 2-phosphate [PMID 20701628]; N-acetyl-L-cysteine [PMID 28321046]; Silver [PMID 26014281, 27131904].
DKK1 is affected by U0126 [PMID 17320366]; acetaldehyde [PMID 23416264]; adenosine [PMID 34070360]; aflatoxin B1 [PMID 20106945, 22100608, 27153756, 30157460]; aflatoxin M1 [PMID 30928695]; all-trans-retinoic acid [PMID 17064353, 20530235, 21934132, 23724009]; ampicillin [PMID 21632981]; atrazine [PMID 22378314, 29505797]; avobenzone [PMID 31016361]; azathioprine [PMID 22623647]; belinostat [PMID 26272509]; benzamides [PMID 28321046]; benzene [PMID 22960397]; benzo[a]pyrene [PMID 20106945, 21632981, 21714911, 22316170, 26238291, 27901495 and 2 more]; beta-naphthoflavone [PMID 19737606]; bexarotene [PMID 17178900]; bisphenol A [PMID 25181051, 26063408, 29275510, 30903817, 34947998]; bleomycin A5 [PMID 21040473]; buserelin [PMID 19955106]; butan-1-ol [PMID 29432896]; cadmium atom [PMID 21172416, 24376830]; carbamazepine [PMID 22634333, 24752500, 25979313]; chitosan [PMID 36706893]; chromium(6+) [PMID 30690063]; ciglitazone [PMID 16197558].
DKK1 is affected by clomiphene [PMID 21851939]; cobalt dichloride [PMID 19320972, 19376846]; copper(II) chloride [PMID 17211630]; copper(II) sulfate [PMID 19549813]; crocidolite asbestos [PMID 25757056]; cyclosporin A [PMID 20106945, 21632981, 25562108, 27989131]; dexamethasone [PMID 22048647, 25047013]; dibenziodolium [PMID 28321046]; diclofenac [PMID 24752500]; diquat [PMID 21172416]; dorsomorphin [PMID 27188386]; ethanol [PMID 29432896, 30976847]; fluoride salt [PMID 30890376]; folic acid [PMID 17320366, 17868486]; fonofos [PMID 22847954]; formaldehyde [PMID 20655997]; genistein [PMID 20884965]; hydrogen peroxide [PMID 12414654, 20044591, 32949572]; hydroquinone [PMID 22960397]; iron dichloride [PMID 35984750]; isobutanol [PMID 29432896]; ivermectin [PMID 32959892]; lead(0) [PMID 31636367]; leflunomide [PMID 28988120]; letrozole [PMID 21851939].
DKK1 is affected by medroxyprogesterone acetate [PMID 20843944]; menadione [PMID 12414654, 20044591]; methamphetamine [PMID 25290377]; methotrexate [PMID 17320366]; methylisothiazolinone [PMID 31629900]; methylmercury chloride [PMID 23179753, 26272509, 27188386, 28001369]; mifepristone [PMID 16449346, 22048647]; nickel dichloride [PMID 17547211]; niclosamide [PMID 36318118]; p-anisidine [PMID 22623647]; paracetamol [PMID 29067470]; parathion [PMID 22847954]; perfluorononanoic acid [PMID 32588087, 32916415]; perfluorooctane-1-sulfonic acid [PMID 28011154]; perfluoroundecanoic acid [PMID 32916415]; phenylmercury acetate [PMID 26272509, 27188386]; potassium chromate [PMID 22079256, 22714537]; progesterone [PMID 16449346, 17404688, 19690047, 20660070, 20864642, 21795739 and 1 more]; pyrvinium [PMID 21170416]; quercetin [PMID 21632981, 30152185]; raloxifene hydrochloride [PMID 22067277]; silicon dioxide [PMID 25351596, 25895662, 27095093]; silver molecular entity [PMID 29703973]; sulforaphane [PMID 31838189]; temozolomide [PMID 31758290].
DKK1 is affected by terbufos [PMID 22847954]; tert-butyl hydroperoxide [PMID 12414654, 15336504]; thapsigargin [PMID 22378314]; tributylstannane [PMID 28011154, 29505797]; trichostatin A [PMID 24935251]; triclosan [PMID 30510588]; urethane [PMID 28818685]; valproic acid [PMID 23179753, 24383497, 25979313, 26272509, 27188386, 28001369 and 1 more]; wortmannin [PMID 28321046]; zoledronic acid [PMID 24714768].
DKK1 is in a complex with NR3C1; RORA.